BE-14106 biosynthetic gene cluster from Streptomyces sp. DSM 21069 (MIBiG BGC0000029)

Organism: Streptomyces sp. DSM 21069 (NCBI taxon 639005)
Biosynthetic class: PKS, Type I
Locus: FJ872523.1. Evidence linking the locus to the compound: Knock-out studies; Enzymatic assays
Annotation: completeness complete, quality questionable.

Compounds
- BE-14106: C27H37NO3, 423.2773 Da; SMILES CCC\C=C\CC1C\C=C\C=C(/C)\C=C\C=C/C(O)C(O)\C=C(/C)\C=C\C=C\C(=O)N1; bioactivity: antibacterial, antifungal, cytotoxic; database ids npatlas:NPA017806, pubchem:6439426

Genes, in cluster order
- ACO94452.1 (135 aa, - strand): putative secreted metal-binding protein
- ACO94453.1 (199 aa, - strand): putative lipoprotein
- ACO94454.1 (144 aa, - strand): hypothetical protein
- becH (ACO94455.1; 951 aa, + strand): LuxR-type transcriptional regulator. predicted role: regulatory
- becA (ACO94456.1; 5582 aa, + strand): polyketide synthase type I. role: precursor biosynthesis (shown by knock-out); domain order PKS_KS(Hybrid-KS) - PKS_AT - PKS_PP - PKS_KS(Modular-KS) - PKS_AT - PKS_DH - PKS_KR - PKS_PP - PKS_KS(Modular-KS) - PKS_AT - PKS_DH - PKS_KR - PKS_PP - PKS_KS(Modular-KS) - PKS_AT - PKS_DH
- becI (ACO94457.1; 362 aa, - strand): glycine oxidase/FAD-dependent oxidoreductase. role: precursor biosynthesis (shown by activity assay); domains DAO
- becC (ACO94458.1; 694 aa, - strand): polyketide synthase type I. predicted role: biosynthetic, additional; domain order PKS_KR - PKS_PP
- becU (ACO94459.1; 187 aa, - strand): putative NRPS accessory protein
- becB (ACO94460.1; 3527 aa, - strand): polyketide synthase type I. predicted role: biosynthetic; domain order PKS_PP - PKS_KS(Modular-KS) - PKS_AT - PKS_DH - PKS_KR - PKS_PP - PKS_KS(Modular-KS) - PKS_AT - PKS_DH - PKS_KR - ACP
- becJ (ACO94461.1; 532 aa, - strand): putative AMP-dependent acyl-CoA synthetase/ligase. predicted role: biosynthetic, additional; domain order AMP-binding
- becK (ACO94462.1; 323 aa, + strand): acyltransferase. predicted role: biosynthetic, additional; domain order PKS_AT
- becS (ACO94463.1; 78 aa, - strand): peptidyl carrier protein. predicted role: biosynthetic, additional; domain order PP-binding
- becL (ACO94464.1; 505 aa, + strand): NRPS adenylation domain protein. predicted role: biosynthetic, additional; domain order AMP-binding
- becM (ACO94465.1; 198 aa, - strand): TetR-type transcriptional regulator. predicted role: regulatory
- becN (ACO94466.1; 524 aa, + strand): MFS-type efflux pump. predicted role: transport
- becO (ACO94467.1; 411 aa, - strand): P450 monooxygenase. role: tailoring (shown by knock-out); domains p450
- becD (ACO94468.1; 3372 aa, - strand): polyketide synthase type I. predicted role: biosynthetic; domain order PKS_KS(Modular-KS) - PKS_AT - PKS_DH - PKS_KR - PKS_PP - PKS_KS(Modular-KS) - PKS_AT - PKS_DH - PKS_KR - PKS_PP - PKS_Docking_Cterm
- becP (ACO94469.1; 313 aa, - strand): putative L-amino acid amidase/proline iminopeptidase. role: scaffold biosynthesis (shown by activity assay); domains PF00561, Abhydrolase_6
- becG (ACO94470.1; 1986 aa, - strand): polyketide synthase type I. predicted role: biosynthetic; domain order PKS_KS(Modular-KS) - PKS_AT - PKS_DH - PKS_KR - PKS_PP - Thioesterase
- becF (ACO94471.1; 3377 aa, - strand): polyketide synthase type I. predicted role: biosynthetic; domain order PKS_Docking_Nterm - PKS_KS(Modular-KS) - PKS_AT - PKS_DH - PKS_KR - ACP - PKS_KS(Modular-KS) - PKS_AT - PKS_DH - PKS_KR - ACP - PKS_Docking_Cterm
- becE (ACO94472.1; 1631 aa, - strand): polyketide synthase type I. predicted role: biosynthetic; domain order PKS_Docking_Nterm - PKS_KS(Modular-KS) - PKS_AT - PKS_DH - PKS_KR - PKS_PP - PKS_Docking_Cterm
- becT (ACO94473.1; 95 aa, - strand): SimX2-like protein
- becQ (ACO94474.1; 257 aa, + strand): thioesterase type II. predicted role: biosynthetic, additional; domain order Thioesterase
- ACO94475.1 (237 aa, + strand): PlsC-type phospholipid/glycerol acyltransferase. predicted role: biosynthetic, additional
- ACO94476.1 (537 aa, - strand): putative tripeptidylaminopeptidase. predicted role: biosynthetic, additional; domains PF00561
- ACO94477.1 (256 aa, - strand): putative urease accessory protein
- ACO94478.1 (231 aa, - strand): putative urease accessory protein
- ACO94479.1 (125 aa, - strand): putative urease accessory protein

Assembly line
Module 1 on becA (PKS modular): ketosynthase - acyltransferase - ACP
Module 2 on becA (PKS modular): ketosynthase - acyltransferase - dehydratase - ketoreductase - ACP
Module 3 on becA (PKS modular): ketosynthase - acyltransferase - dehydratase - ketoreductase - ACP
Module 4 on becA (PKS modular): ketosynthase - acyltransferase - dehydratase
Module 5 on becB (PKS modular): ketosynthase - acyltransferase - dehydratase - ketoreductase - ACP - ACP
Module 6 on becB (PKS modular): ketosynthase - acyltransferase - dehydratase - ketoreductase - ACP
Module 7 on becD (PKS modular): ketosynthase - acyltransferase - dehydratase - ketoreductase - ACP
Module 8 on becD (PKS modular): ketosynthase - acyltransferase - dehydratase - ketoreductase - ACP
Module 9 on becE (PKS modular): ketosynthase - acyltransferase - dehydratase - ketoreductase - ACP
Module 10 on becF (PKS modular): ketosynthase - acyltransferase - dehydratase - ketoreductase - ACP
Module 11 on becF (PKS modular): ketosynthase - acyltransferase - dehydratase - ketoreductase - ACP
Module 12 on becG (PKS modular): ketosynthase - acyltransferase - dehydratase - ketoreductase - thioesterase - ACP

References: PMID 19875084